# BirA regulon

Organism: Clostridium scindens ATCC 35704
Source: RegPrecise 3
Regulator type: Transcription factor
Regulation mode: repressor
Size: 2 genes in 2 operons
Method: comparative genomics reconstruction; positions are relative to the first gene's start codon

Regulated operons:
Operon bioB
  Site: CTGTAAAC-(15)-GTTGACAA at -85 (score 8.2)
  bioB (CLOSCI_01529): Biotin synthase (EC 2.8.1.6)
Operon bioY
  Site: TTGTTAAC-(15)-GTTGACAT at -142 (score 8.7)
  bioY (CLOSCI_02690): Substrate-specific component BioY of biotin ECF transporter

Biological process: Biotin biosynthesis
Effector: Biotin
Regulator family: BirA
Regulator locus tag: CLOSCI_00957
Regulog: BirA - Clostridia-3
